A lipid-related gene of Danio rerio (LIPID MAPS Proteome Database).

GO function: transferase activity, transferring acyl groups (IEA)
Domains: Phospholipid/glycerol acyltransferase

This is agpat4, 1-acylglycerol-3-phosphate O-acyltransferase 4 (lysophosphatidic acid acyltransferase, delta) (Danio rerio).